Pafah1b2, platelet-activating factor acetylhydrolase, isoform 1b, subunit 2 (Mus musculus)

Lipid-related gene in the LIPID MAPS Proteome Database (LMP002911). Gene ID 18475. UniProt Q61206.

Synonyms: AI747451; AU021353; Pafahb; mus[b]
Alternate names: platelet-activating factor acetylhydrolase IB subunit beta; PAFAH subunit beta; PAF-AH subunit beta; PAF-AH 30 kDa subunit; PAF acetylhydrolase 30 kDa subunit; platelet-activating factor acetylhydrolase, isoform 1b, alpha2 subunit
Map Location: 9 A5.2 9
EC Number: 3.1.1.47
Catalytic Activity: 1-alkyl-2-acetyl-sn-glycero-3-phosphocholine + H(2)O = 1-alkyl-sn-glycero-3-phosphocholine + acetate.
Function: Inactivates PAF by removing the acetyl group at the sn-2 position. This is a catalytic subunit.
Similarity: Belongs to the 'GDSL' lipolytic enzyme family. Platelet-activating factor acetylhydrolase IB beta/gamma subunits subfamily. {ECO:0000305}.
Subcellular Location: Cytoplasm.
Subunit: Cytosolic PAF-AH IB is formed of three subunits of 45 kDa (alpha), 30 kDa (beta) and 29 kDa (gamma). The catalytic activity of the enzyme resides in the beta and gamma subunits, whereas the alpha subunit has regulatory activity. Trimer formation is not essential for the catalytic activity.
KEGG pathways: Ether lipid metabolism; Metabolic pathways
GO function: 1-alkyl-2-acetylglycerophosphocholine esterase activity (IEA)
GO process: brain development (IEA); cellular component movement (TAS); lipid catabolic process (IEA); positive regulation of macroautophagy (IEA); spermatogenesis (IMP)
GO component: cytoplasm (IDA); cytosol (IEA); extracellular vesicular exosome (IEA); nucleolus (IEA); plasma membrane (IEA)
Domains: SGNH_hydro-type_esterase_dom